8-methyl-trans-non-2-enoyl-ACP (cpd11556) in ModelSEED biochemistry

formula C21H37N2O8PRS, charge -1, mass 509.0

Formed in:
- 8-methyl-3-hydroxy-nonanoyl-ACP <=> H2O + 8-methyl-trans-non-2-enoyl-ACP (rxn05419, EC 4.2.1.0)
Consumed in:
- NADPH + H+ + 8-methyl-trans-non-2-enoyl-ACP <=> NADP + 8-methyl-nonanoyl-ACP (rxn05420, EC 1.3.1.0)
- NADH + H+ + 8-methyl-trans-non-2-enoyl-ACP <=> NAD + 8-methyl-nonanoyl-ACP (rxn05447, EC 1.3.1.0)